MNXR150954: reaction in the MetaNetX namespace

Reaction: erythrodiol + a reduced flavin + O2 = an oxidized flavin + oleanolic aldehyde + 2 H2O
Not balanced or not checked.

The same reaction in each source database:
- MetaCyc RXN-13504: erythrodiol + a reduced [NADPH-hemoprotein reductase] + dioxygen => oleanolic aldehyde + an oxidized [NADPH-hemoprotein reductase] + 2 H2O
